Organism: Homo sapiens

Receptors in cell-cell communication lists:
- NTRK1 / NGFR: listed by Kirouac 2010

Ligand: nerve growth factor, beta polypeptide (NGF)